alcohol dehydrogenase (NADP(+))
Rhea reaction RHEA:15937

Enzyme classification: EC 1.1.1.2, alcohol dehydrogenase (NADP(+)); EC 1.1.1.71, alcohol dehydrogenase [NAD(P)(+)]
Equation: a primary alcohol + NADP(+) = an aldehyde + NADPH + H(+)
Participants:
- a primary alcohol [primary alcohol]: CHEBI:15734; formula CH3OR, charge 0; SMILES *CO
- NADP(+) [NADP(3−)]: CHEBI:58349; formula C21H25N7O17P3, charge -3; SMILES NC(=O)c1ccc[n+]([C@@H]2O[C@H](COP(=O)([O-])OP(=O)([O-])OC[C@H]3O[C@@H](n4cnc5c(N)ncnc54)[C@H](OP(=O)([O-])[O-])[C@@H]3O)[C@@H](O)[C@H]2O)c1
- an aldehyde [aldehyde]: CHEBI:17478; formula CHOR, charge 0; SMILES *C=O
- NADPH [NADPH(4−)]: CHEBI:57783; formula C21H26N7O17P3, charge -4; SMILES NC(=O)C1=CN([C@@H]2O[C@H](COP(=O)([O-])OP(=O)([O-])OC[C@H]3O[C@@H](n4cnc5c(N)ncnc54)[C@H](OP(=O)([O-])[O-])[C@@H]3O)[C@@H](O)[C@H]2O)C=CC1
- H(+) [hydron]: CHEBI:15378; formula H, charge 1; SMILES [H+]
Reaction SMILES (left to right): *C([H])([H])O.NC(=O)C1=CC=C[N+]([C@@H]2O[C@H](COP(=O)([O-])OP(=O)([O-])OC[C@H]3O[C@@H](N4C=NC5=C4N=CN=C5N)[C@H](OP(=O)([O-])[O-])[C@@H]3O)[C@@H](O)[C@H]2O)=C1>>*C([H])=O.NC(=O)C1=CN([C@@H]2O[C@H](COP(=O)([O-])OP(=O)([O-])OC[C@H]3O[C@@H](N4C=NC5=C4N=CN=C5N)[C@H](OP(=O)([O-])[O-])[C@@H]3O)[C@@H](O)[C@H]2O)C=CC1.[H+]
Status: approved, chemically balanced.
Gene Ontology function: GO:0008106 alcohol dehydrogenase (NADP+) activity
Cross-references: MetaCyc ALCOHOL-DEHYDROGENASE-NADP%2b-RXN; EcoCyc ALCOHOL-DEHYDROGENASE-NADPORNOP%2b-RXN; MetaCyc ALCOHOL-DEHYDROGENASE-NADPORNOP%2b-RXN; KEGG R07328
Specific form of: a primary alcohol + A = an aldehyde + AH2 (RHEA:14685)
General form of 38 reaction(s):
- (E)-cinnamyl alcohol + NADP(+) = (E)-cinnamaldehyde + NADPH + H(+) (RHEA:10392)
- allyl alcohol + NADP(+) = acrolein + NADPH + H(+) (RHEA:12168)
- an alditol + NADP(+) = an aldose + NADPH + H(+) (RHEA:12789)
- (2E)-geraniol + NADP(+) = (2E)-geranial + NADPH + H(+) (RHEA:14521)
- (2E,6E)-farnesol + NADP(+) = (2E,6E)-farnesal + NADPH + H(+) (RHEA:14697)
- L-gulonate + NADP(+) = aldehydo-D-glucuronate + NADPH + H(+) (RHEA:14909)
- L-homoserine + NADP(+) = L-aspartate 4-semialdehyde + NADPH + H(+) (RHEA:15761)
- indole-3-ethanol + NADP(+) = indole-3-acetaldehyde + NADPH + H(+) (RHEA:17037)
- an aromatic primary alcohol + NADP(+) = an aromatic aldehyde + NADPH + H(+) (RHEA:17761)
- 3-methylbutan-1-ol + NADP(+) = 3-methylbutanal + NADPH + H(+) (RHEA:18525)
- L-gulono-1,4-lactone + NADP(+) = D-glucurono-3,6-lactone + NADPH + H(+) (RHEA:18925)
- 10-deoxysarpagine + NADP(+) = vellosimine + NADPH + H(+) (RHEA:20029)
- (R)-mevalonate + NADP(+) = (R)-mevaldate + NADPH + H(+) (RHEA:20193)
- all-trans-retinol + NADP(+) = all-trans-retinal + NADPH + H(+) (RHEA:25033)
- hydroxyacetone + NADP(+) = methylglyoxal + NADPH + H(+) (RHEA:27986)
- (E)-sinapyl alcohol + NADP(+) = (E)-sinapaldehyde + NADPH + H(+) (RHEA:45704)
- (E)-4-coumaroyl alcohol + NADP(+) = (E)-4-coumaraldehyde + NADPH + H(+) (RHEA:45724)
- 11-cis-retinol + NADP(+) = 11-cis-retinal + NADPH + H(+) (RHEA:54912)
- 9-cis-retinol + NADP(+) = 9-cis-retinal + NADPH + H(+) (RHEA:54916)
- 13-cis-retinol + NADP(+) = 13-cis-retinal + NADPH + H(+) (RHEA:54920)
- a medium-chain primary fatty alcohol + NADP(+) = a medium-chain fatty aldehyde + NADPH + H(+) (RHEA:58364)
- prenol + NADP(+) = 3-methyl-2-butenal + NADPH + H(+) (RHEA:58420)
- 3-deoxyfructose + NADP(+) = 3-deoxyglucosone + NADPH + H(+) (RHEA:58668)
- a long-chain primary fatty alcohol + NADP(+) = a long-chain fatty aldehyde + NADPH + H(+) (RHEA:59452)
- 4-nitrobenzaldehyde + NADPH + H(+) = 4-nitrobenzyl alcohol + NADP(+) (RHEA:63496)
- 2-phenylacetaldehyde + NADPH + H(+) = 2-phenylethanol + NADP(+) (RHEA:63736)
- butan-1-ol + NADP(+) = butanal + NADPH + H(+) (RHEA:64708)
- 1-propanol + NADP(+) = propanal + NADPH + H(+) (RHEA:64712)
- (E)-pent-2-en-1-ol + NADP(+) = (E)-2-pentenal + NADPH + H(+) (RHEA:66448)
- vanillin + NADPH + H(+) = 4-hydroxy-3-methoxy-benzenemethanol + NADP(+) (RHEA:76611)
- a di-trans,poly-cis-polyprenol + NADP(+) = a di-trans,poly-cis-polyprenal + NADPH + H(+) (RHEA:80723)
- a di-trans,poly-cis-dolichol + NADP(+) = a di-trans,poly-cis-dolichal + NADPH + H(+) (RHEA:80731)
- aflatoxin B1 dialdehyde + NADPH + H(+) = aflatoxin B1 C(6a)-monoaldehyde + NADP(+) (RHEA:84055)
- aflatoxin B1 dialdehyde + NADPH + H(+) = aflatoxin B1 C(8)-monoaldehyde + NADP(+) (RHEA:84059)
- aflatoxin B1 C(6a)-monoaldehyde + NADPH + 2 H(+) = aflatoxin B1 triol + NADP(+) (RHEA:84063)
- 2-methylbutan-1-ol + NADP(+) = 2-methylbutanal + NADPH + H(+) (RHEA:84375)
- pentan-1-ol + NADP(+) = pentanal + NADPH + H(+) (RHEA:88195)
- 3-phenylpropanol + NADP(+) = 3-phenylpropanal + NADPH + H(+) (RHEA:88203)

Enzymes curated in Swiss-Prot (51 proteins, 26 organisms):
- Entamoeba histolytica (strain ATCC 30459 / HM-1:IMSS / ABRM): ADH3, NADP-dependent alcohol dehydrogenase 3 (Q24857; experimental; PMID:8611619)
- Escherichia coli (strain K12): ahr, Aldehyde reductase Ahr (P27250; experimental; PMID:23093176, PMID:23248280); dkgB, Methylglyoxal reductase DkgB (P30863; experimental; PMID:16077126, PMID:23990306); yahK, Aldehyde reductase YahK (P75691; experimental; PMID:23093176); yeaE, Methylglyoxal reductase YeaE (P76234; experimental; PMID:16077126, PMID:23990306); gpr, L-glyceraldehyde 3-phosphate reductase (Q46851; experimental; PMID:16077126, PMID:18620424, PMID:23990306); yqhD, NADPH-dependent aldehyde reductase YqhD (Q46856; experimental; PMID:15327949, PMID:18211903, PMID:19429550, PMID:19609521, PMID:20543070); dkgA, Methylglyoxal reductase DkgA (Q46857; experimental; PMID:16077126, PMID:19429550, PMID:23990306)
- Homo sapiens (Human): AKR7A3, Aldo-keto reductase family 7 member A3 (O95154; physiological direction right-to-left; experimental; PMID:10383892, PMID:18416522); AKR1A1, Aldo-keto reductase family 1 member A1 (P14550; experimental; PMID:10510318); CBR1, Carbonyl reductase [NADPH] 1 (P16152; experimental; PMID:7005231); KCNAB1, Voltage-gated potassium channel subunit beta-1 (Q14722; physiological direction right-to-left; by similarity)
- Mus musculus (Mouse): Cbr1, Carbonyl reductase [NADPH] 1 (P48758; by similarity); Kcnab1, Voltage-gated potassium channel subunit beta-1 (P63143; physiological direction right-to-left; by similarity); Akr1a1, Aldo-keto reductase family 1 member A1 (Q9JII6; experimental; PMID:20410296)
- Rattus norvegicus (Rat): Akr7a3, Aldo-keto reductase family 7 member A3 (P38918; physiological direction right-to-left; experimental; PMID:10383892, PMID:12071861); Cbr1, Carbonyl reductase [NADPH] 1 (P47727; by similarity); Akr1a1, Aldo-keto reductase family 1 member A1 (P51635; experimental; PMID:8500767); Kcnab1, Voltage-gated potassium channel subunit beta-1 (P63144; physiological direction right-to-left; experimental; PMID:18222921)
- Saccharomyces cerevisiae (strain ATCC 204508 / S288c) (Baker's yeast): ADH7, NADP-dependent alcohol dehydrogenase 7 (P25377; physiological direction left-to-right and right-to-left; experimental; PMID:12423374); ADH6, NADP-dependent alcohol dehydrogenase 6 (Q04894; physiological direction left-to-right and right-to-left; experimental; PMID:11742541); YPR1, Aldehyde reductase YPR1 (Q12458; physiological direction right-to-left; experimental; PMID:12210903)
- Sporidiobolus salmonicolor (Yeast-like fungus) (Sporobolomyces salmonicolor): ARI, Aldehyde reductase 1 (P27800; experimental; PMID:1633196, PMID:8779568); Aldehyde reductase 2 (Q9UUN9; experimental; PMID:10583966)
- Sus scrofa (Pig): AKR1A1, Aldo-keto reductase family 1 member A1 (P50578; experimental; PMID:12732097); CBR1, Carbonyl reductase [NADPH] 1 (Q28960; by similarity)
- Synechocystis sp. (strain ATCC 27184 / PCC 6803 / Kazusa): adhA, Aldehyde reductase AdhA (P74721; physiological direction left-to-right and right-to-left; experimental; PMID:19411329)
- Thermoanaerobacter ethanolicus (Clostridium thermohydrosulfuricum): adhA, Long-chain primary alcohol dehydrogenase AdhA (Q9F282; experimental; PMID:10981690)
- Bos taurus (Bovine): CBR1, Carbonyl reductase [NADPH] 1 (Q3SZD7; by similarity); AKR1A1, Aldo-keto reductase family 1 member A1 (Q3ZCJ2; by similarity); KCNAB1, Voltage-gated potassium channel subunit beta-1 (Q4PJK1; physiological direction right-to-left; by similarity)
- Cricetulus griseus (Chinese hamster) (Cricetulus barabensis griseus): AKR1A1, Aldo-keto reductase family 1 member A1 (O70473; by similarity)
- Danio rerio (Zebrafish) (Brachydanio rerio): akr1a1b, Aldo-keto reductase family 1 member A1-B (Q568L5; by similarity); akr1a1a, Aldo-keto reductase family 1 member A1-A (Q6AZW2; by similarity)
- Escherichia coli O157:H7: gpr, L-glyceraldehyde 3-phosphate reductase (Q8X529; by similarity)
- Gallus gallus (Chicken): AKR1A1, Aldo-keto reductase family 1 member A1 (Q5ZK84; by similarity); KCNAB1, Voltage-gated potassium channel subunit beta-1 (Q9PWR1; physiological direction right-to-left; by similarity)
- Macaca fascicularis (Crab-eating macaque) (Cynomolgus monkey): CBR1, Carbonyl reductase [NADPH] 1 (Q8MI29; by similarity)
- Mustela putorius (European polecat): KCNAB1, Voltage-gated potassium channel subunit beta-1 (Q28528; physiological direction right-to-left; by similarity)
- Mycobacterium bovis (strain ATCC BAA-935 / AF2122/97): adhC, NADP-dependent alcohol dehydrogenase C (P0A4X1)
- Mycobacterium tuberculosis (strain ATCC 25618 / H37Rv): adhC, NADP-dependent alcohol dehydrogenase C (P9WQC5)
- Mycobacterium tuberculosis (strain CDC 1551 / Oshkosh): adhC, NADP-dependent alcohol dehydrogenase C (P9WQC4)
- Mycolicibacterium smegmatis (strain ATCC 700084 / mc(2)155) (Mycobacterium smegmatis): adhc1, NADP-dependent alcohol dehydrogenase C 1 (P0CH36); adhC2, NADP-dependent alcohol dehydrogenase C 2 (P0CH37)
- Oryctolagus cuniculus (Rabbit): CBR1, Carbonyl reductase [NADPH] 1 (P47844; by similarity); KCNAB1, Voltage-gated potassium channel subunit beta-1 (Q9XT31; physiological direction right-to-left; by similarity)
- Pelophylax perezi (Perez's frog) (Rana perezi): ADH8, NADP-dependent alcohol dehydrogenase (O57380)
- Pongo abelii (Sumatran orangutan) (Pongo pygmaeus abelii): AKR1A1, Aldo-keto reductase family 1 member A1 (Q5R5D5; by similarity); CBR1, Carbonyl reductase [NADPH] 1 (Q5RCU5; by similarity)
- Xenopus laevis (African clawed frog): akr1a1, Aldo-keto reductase family 1 member A1 (Q6GMC7; by similarity)
- Xenopus tropicalis (Western clawed frog) (Silurana tropicalis): akr1a1, Aldo-keto reductase family 1 member A1 (Q28FD1; by similarity)

Literature: PMID:25108218, PMID:4300551, PMID:3896793, PMID:4402936, PMID:22820017, PMID:4393513, PMID:12722185
